Organism: Homo sapiens
Source: PhosphoSitePlus kinase-substrate dataset
Notation: residue and position, then seven residues on each side, with modifiable residues in lower case

Substrates (1):
- ATG4B (autophagy related 4B cysteine peptidase): S34 WILGRKYsIFTEkDE (in vitro)

Kinase: PFKP (phosphofructokinase, platelet)
